Pathway figure: RNA-Seq Profiling Reveals Novel Hepatic Gene Expression Pattern in Aflatoxin B1 Treated Rats
Paper: RNA-Seq Profiling Reveals Novel Hepatic Gene Expression Pattern in Aflatoxin B1 Treated Rats. B. Alex Merrick, et al. PLoS One. 2013;8(4):e61768. PMC3632591, F8
Candidate Homo sapiens genes, from OCR of the figure and alias matching: XPC, E2F1, PRRG4, PRC1, VEGFA, CDK1, NUF2, UGDH, PLN, CENPE, EZR, STAR, FADS1, CFTR, APP, THRA, EGF, MELK, ECT2, SMC2, MMP2, GSTP1, MME, TPX2, PMCH, SULF2, FGF1, INA, GNAI1
Candidate Mus musculus genes, from OCR of the figure and alias matching: Xpc, E2f1, Prrg4, Prc1, Vegfa, Cdk1, Nuf2, Ugdh, Pln, Cenpe, cy, Ezr, Star, Fads1, Cftr, App, Thra, Egf, Melk, Ect2, 106821731, Smc2, Mmp2, Gstp1, Eo, Mme, Tpx2, Pmch, Sulf2, Fgf1, Ina, Gnai1

Caption: AFB1 produced DEGs from DESeq analysis of RNA-Seq data which were analyzed by the IPA’s ‘grow pathway’ analysis (Ingenuity Pathway Analysis) which displays annotated regulatory relationships and interactions. Starting with induction of E2f1 in the center, DEGs from DESeq analysis were used to connect and grow downstream-dependent genes (red, upregulated; green, down-regulated). Hub genes (bolded, enlarged gene symbols) were defined as those transcripts regulating or interacting with ≥5 transcripts.
